Organism: Rattus norvegicus (Rat)

Member: 2-Hydroxyacid oxidase 1, gene Hao1, UniProt B0BNF9, EC 1.1.3.15, 1.2.3.5
  a (2S)-2-hydroxycarboxylate + O2 => a 2-oxocarboxylate + H2O2 [RHEA:16789]
  glycolate + O2 => glyoxylate + H2O2 [RHEA:25311]
  glyoxylate + O2 + H2O => oxalate + H2O2 + H(+) [RHEA:14837]
  2-hydroxyhexadecanoate + O2 => 2-oxohexadecanoate + H2O2 [RHEA:67944]
  2-hydroxyoctanoate + O2 => 2-oxooctanoate + H2O2 [RHEA:67940]
  Cofactors: FMN
  Location: Peroxisome matrix
  Evidence for the pathway: by similarity

Pathway: glycine biosynthesis (amino-acid biosynthesis) in Rattus norvegicus (Rat).
